One subsystem of iUTI89_1310, a genome-scale metabolic model of Escherichia coli UTI89: 134 reactions and 53 genes.

1. 3-oxoacyl-[acyl-carrier-protein] reductase (n-C4:0), EC 1.1.1.100
   Acetoacetyl-ACP + H+ + NADPH <-> (3R)-3-Hydroxyacyl-[acyl-carrier protein] + NADP+  (cytosol)
   Genes: fabG
   MetaNetX MNXR94950

2. 3-hydroxyacyl-[acyl-carrier-protein] dehydratase (n-C4:0), EC 4.2.1.58
   (3R)-3-Hydroxyacyl-[acyl-carrier protein] -> But-2-enoyl-[acyl-carrier protein] + H2O  (cytosol)
   Genes: fabA or fabZ
   MetaNetX MNXR94885

3. Enoyl-[acyl-carrier-protein] reductase (NADH) (n-C4:0), EC 2.3.1.-
   But-2-enoyl-[acyl-carrier protein] + H+ + NADH -> Butyryl-ACP (n-C4:0ACP) + NAD+  (cytosol)
   Genes: fabI
   MetaNetX MNXR97863

4. 3-oxoacyl-[acyl-carrier-protein] synthase (n-C6:0), EC 2.3.1.86
   Butyryl-ACP (n-C4:0ACP) + H+ + Malonyl-[acyl-carrier protein] -> 3-Oxohexanoyl-[acyl-carrier protein] + Acyl carrier protein + CO2  (cytosol)
   Genes: fabF or fabB
   MetaNetX MNXR94963

5. 3-oxoacyl-[acyl-carrier-protein] reductase (n-C6:0), EC 2.3.1.86, 2.3.1.-, 2.3.1.85, 1.1.1.100
   3-Oxohexanoyl-[acyl-carrier protein] + H+ + NADPH <-> (R)-3-Hydroxyhexanoyl-[acyl-carrier protein] + NADP+  (cytosol)
   Genes: fabG
   KEGG R04953; MetaNetX MNXR94952

6. 3-hydroxyacyl-[acyl-carrier-protein] dehydratase (n-C6:0), EC 2.3.1.85, 4.2.1.58, 2.3.1.86, 4.2.1.59, 2.3.1.-
   (R)-3-Hydroxyhexanoyl-[acyl-carrier protein] -> H2O + Trans-Hex-2-enoyl-[acyl-carrier protein]  (cytosol)
   Genes: fabA or fabZ
   KEGG R04954; MetaNetX MNXR94887

7. Enoyl-[acyl-carrier-protein] reductase (NADH) (n-C6:0), EC 2.3.1.-
   H+ + NADH + Trans-Hex-2-enoyl-[acyl-carrier protein] -> Hexanoyl-ACP (n-C6:0ACP) + NAD+  (cytosol)
   Genes: fabI
   MetaNetX MNXR97865

8. 3-oxoacyl-[acyl-carrier-protein] synthase (n-C8:0), EC 2.3.1.86
   H+ + Hexanoyl-ACP (n-C6:0ACP) + Malonyl-[acyl-carrier protein] -> 3-Oxooctanoyl-[acyl-carrier protein] + Acyl carrier protein + CO2  (cytosol)
   Genes: fabB or fabF
   MetaNetX MNXR94964

9. 3-oxoacyl-[acyl-carrier-protein] reductase (n-C8:0), EC 2.3.1.86, 2.3.1.-, 2.3.1.85, 1.1.1.100
   3-Oxooctanoyl-[acyl-carrier protein] + H+ + NADPH <-> (R)-3-Hydroxyoctanoyl-[acyl-carrier protein] + NADP+  (cytosol)
   Genes: fabG
   KEGG R04536; MetaNetX MNXR94953

10. 3-hydroxyacyl-[acyl-carrier-protein] dehydratase (n-C8:0), EC 2.3.1.85, 4.2.1.58, 2.3.1.86, 4.2.1.61, 4.2.1.59, 2.3.1.-
   (R)-3-Hydroxyoctanoyl-[acyl-carrier protein] -> H2O + Trans-Oct-2-enoyl-[acyl-carrier protein]  (cytosol)
   Genes: fabA or fabZ
   KEGG R04537; MetaNetX MNXR94888

11. Enoyl-[acyl-carrier-protein] reductase (NADH) (n-C8:0), EC 2.3.1.-
   H+ + NADH + Trans-Oct-2-enoyl-[acyl-carrier protein] -> NAD+ + Octanoyl-ACP (n-C8:0ACP)  (cytosol)
   Genes: fabI
   MetaNetX MNXR97867

12. 3-oxoacyl-[acyl-carrier-protein] synthase (n-C10:0), EC 2.3.1.86
   H+ + Malonyl-[acyl-carrier protein] + Octanoyl-ACP (n-C8:0ACP) -> 3-Oxodecanoyl-[acyl-carrier protein] + Acyl carrier protein + CO2  (cytosol)
   Genes: fabB or fabF
   MetaNetX MNXR94954

13. 3-oxoacyl-[acyl-carrier-protein] reductase (n-C10:0), EC 2.3.1.86, 2.3.1.-, 2.3.1.85, 1.1.1.100
   3-Oxodecanoyl-[acyl-carrier protein] + H+ + NADPH <-> (R)-3-Hydroxydecanoyl-[acyl-carrier protein] + NADP+  (cytosol)
   Genes: fabG
   KEGG R04534; MetaNetX MNXR94941

14. 3-hydroxyacyl-[acyl-carrier-protein] dehydratase (n-C10:0), EC 2.3.1.85, 4.2.1.58, 4.2.1.60, 2.3.1.86, 4.2.1.61, 4.2.1.59, 2.3.1.-
   (R)-3-Hydroxydecanoyl-[acyl-carrier protein] -> H2O + Trans-Dec-2-enoyl-[acyl-carrier protein]  (cytosol)
   Genes: fabA or fabZ
   KEGG R04535; MetaNetX MNXR94876

15. Enoyl-[acyl-carrier-protein] reductase (NADH) (n-C10:0), EC 2.3.1.-
   H+ + NADH + Trans-Dec-2-enoyl-[acyl-carrier protein] -> Decanoyl-ACP (n-C10:0ACP) + NAD+  (cytosol)
   Genes: fabI
   MetaNetX MNXR97845

16. 3-oxoacyl-[acyl-carrier-protein] synthase (n-C12:0), EC 2.3.1.86
   Decanoyl-ACP (n-C10:0ACP) + H+ + Malonyl-[acyl-carrier protein] -> 3-Oxododecanoyl-[acyl-carrier protein] + Acyl carrier protein + CO2  (cytosol)
   Genes: fabF or fabB
   MetaNetX MNXR94955

17. 3-oxoacyl-[acyl-carrier-protein] reductase (n-C12:0), EC 2.3.1.86, 2.3.1.-, 2.3.1.85, 1.1.1.100
   3-Oxododecanoyl-[acyl-carrier protein] + H+ + NADPH <-> (R)-3-Hydroxydodecanoyl-[acyl-carrier protein] + NADP+  (cytosol)
   Genes: fabG
   KEGG R04964; MetaNetX MNXR94942

18. 3-hydroxyacyl-[acyl-carrier-protein] dehydratase (n-C12:0), EC 2.3.1.85, 4.2.1.58, 4.2.1.60, 2.3.1.86, 4.2.1.61, 4.2.1.59, 2.3.1.-
   (R)-3-Hydroxydodecanoyl-[acyl-carrier protein] -> H2O + Trans-Dodec-2-enoyl-[acyl-carrier protein]  (cytosol)
   Genes: fabZ or fabA
   KEGG R04965; MetaNetX MNXR94877

19. Enoyl-[acyl-carrier-protein] reductase (NADH) (n-C12:0), EC 2.3.1.-
   H+ + NADH + Trans-Dodec-2-enoyl-[acyl-carrier protein] -> Dodecanoyl-ACP (n-C12:0ACP) + NAD+  (cytosol)
   Genes: fabI
   MetaNetX MNXR97847

20. 3-oxoacyl-[acyl-carrier-protein] synthase (n-C14:0), EC 2.3.1.86
   Dodecanoyl-ACP (n-C12:0ACP) + H+ + Malonyl-[acyl-carrier protein] -> 3-Oxotetradecanoyl-[acyl-carrier protein] + Acyl carrier protein + CO2  (cytosol)
   Genes: fabB or fabF
   MetaNetX MNXR94957

21. 3-oxoacyl-[acyl-carrier-protein] reductase (n-C14:0), EC 2.3.1.86, 2.3.1.-, 2.3.1.85, 1.1.1.100
   3-Oxotetradecanoyl-[acyl-carrier protein] + H+ + NADPH <-> (R)-3-Hydroxytetradecanoyl-[acyl-carrier protein] + NADP+  (cytosol)
   Genes: fabG
   KEGG R04566; MetaNetX MNXR94944

22. 3-hydroxyacyl-[acyl-carrier-protein] dehydratase (n-C14:0), EC 2.3.1.85, 2.3.1.86, 4.2.1.61, 4.2.1.59, 2.3.1.-
   (R)-3-Hydroxytetradecanoyl-[acyl-carrier protein] -> H2O + Trans-Tetradec-2-enoyl-[acyl-carrier protein]  (cytosol)
   Genes: fabA or fabZ
   KEGG R04568; MetaNetX MNXR94879

23. Enoyl-[acyl-carrier-protein] reductase (NADH) (n-C14:0), EC 2.3.1.-
   H+ + NADH + Trans-Tetradec-2-enoyl-[acyl-carrier protein] -> Myristoyl-ACP (n-C14:0ACP) + NAD+  (cytosol)
   Genes: fabI
   MetaNetX MNXR97851

24. 3-oxoacyl-[acyl-carrier-protein] synthase (n-C16:0), EC 2.3.1.86
   H+ + Malonyl-[acyl-carrier protein] + Myristoyl-ACP (n-C14:0ACP) -> 3-Oxohexadecanoyl-[acyl-carrier protein] + Acyl carrier protein + CO2  (cytosol)
   Genes: fabB or fabF
   MetaNetX MNXR94959

25. 3-oxoacyl-[acyl-carrier-protein] reductase (n-C16:0), EC 2.3.1.86, 2.3.1.-, 2.3.1.85, 1.1.1.100
   3-Oxohexadecanoyl-[acyl-carrier protein] + H+ + NADPH <-> R-3-hydroxypalmitoyl-[acyl-carrier protein] + NADP+  (cytosol)
   Genes: fabG
   KEGG R04543; MetaNetX MNXR94946

26. 3-hydroxyacyl-[acyl-carrier-protein] dehydratase (n-C16:0), EC 2.3.1.85, 2.3.1.86, 4.2.1.61, 4.2.1.59, 2.3.1.-
   R-3-hydroxypalmitoyl-[acyl-carrier protein] -> H2O + Trans-Hexadec-2-enoyl-[acyl-carrier protein]  (cytosol)
   Genes: fabA or fabZ
   KEGG R04544; MetaNetX MNXR94881

27. Enoyl-[acyl-carrier-protein] reductase (NADH) (n-C16:0), EC 1.3.1.9
   H+ + NADH + Trans-Hexadec-2-enoyl-[acyl-carrier protein] -> NAD+ + Palmitoyl-ACP (n-C16:0ACP)  (cytosol)
   Genes: fabI
   MetaNetX MNXR97855

28. 3-oxoacyl-[acyl-carrier-protein] synthase (n-C18:0), EC 2.3.1.41
   H+ + Malonyl-[acyl-carrier protein] + Palmitoyl-ACP (n-C16:0ACP) -> 3-Oxooctadecanoyl-[acyl-carrier protein] + Acyl carrier protein + CO2  (cytosol)
   Genes: fabF or fabB
   MetaNetX MNXR94961

29. 3-oxoacyl-[acyl-carrier-protein] reductase (n-C18:0), EC 1.1.1.100
   3-Oxooctadecanoyl-[acyl-carrier protein] + H+ + NADPH <-> (R)-3-Hydroxyoctadecanoyl-[acyl-carrier protein] + NADP+  (cytosol)
   Genes: fabG
   MetaNetX MNXR94948

30. 3-hydroxyacyl-[acyl-carrier-protein] dehydratase (n-C18:0), EC 4.2.1.61, 4.2.1.-, 2.3.1.-
   (R)-3-Hydroxyoctadecanoyl-[acyl-carrier protein] -> H2O + Trans-octadec-2-enoyl-[acyl-carrier protein]  (cytosol)
   Genes: fabA or fabZ
   KEGG R07764; MetaNetX MNXR94883

31. Enoyl-[acyl-carrier-protein] reductase (NADH) (n-C18:0), EC 1.3.1.9
   H+ + NADH + Trans-octadec-2-enoyl-[acyl-carrier protein] -> NAD+ + Octadecanoyl-ACP (n-C18:0ACP)  (cytosol)
   Genes: fabI
   MetaNetX MNXR97859

32. Enoyl-[acyl-carrier-protein] reductase (NADPH) (n-C18:0), EC 1.3.1.10
   H+ + NADPH + Trans-octadec-2-enoyl-[acyl-carrier protein] -> NADP+ + Octadecanoyl-ACP (n-C18:0ACP)  (cytosol)
   Genes: fabI
   MetaNetX MNXR97860

33. Acyl-[acyl-carrier-protein] synthetase (n-C14:0), EC 6.2.1.20
   Acyl carrier protein + ATP + Tetradecanoate (n-C14:0) -> AMP + Myristoyl-ACP (n-C14:0ACP) + Diphosphate  (cytosol)
   Genes: aas and acpP
   MetaNetX MNXR95138

34. Fatty-acyl-ACP hydrolase, EC 3.1.2.14
   H2O + Myristoyl-ACP (n-C14:0ACP) -> Acyl carrier protein + H+ + Tetradecanoate (n-C14:0)  (cytosol)
   Genes: yajB
   MetaNetX MNXR99089

35. Acyl-[acyl-carrier-protein] synthetase  (n-C14:1), EC 6.2.1.20
   Acyl carrier protein + ATP + Tetradecenoate (n-C14:1) -> AMP + Diphosphate + Cis-tetradec-7-enoyl-[acyl-carrier protein] (n-C14:1)  (cytosol)
   Genes: aas and acpP
   MetaNetX MNXR95141

36. 3-oxoacyl-[acyl-carrier-protein] synthase (n-C16:1), EC 2.3.1.41
   H+ + Malonyl-[acyl-carrier protein] + Cis-tetradec-7-enoyl-[acyl-carrier protein] (n-C14:1) -> 3-oxo-cis-palm-9-eoyl-[acyl-carrier protein] + Acyl carrier protein + CO2  (cytosol)
   Genes: fabB
   MetaNetX MNXR94960

37. 3-oxoacyl-[acyl-carrier-protein] reductase (n-C16:1), EC 1.1.1.100
   3-oxo-cis-palm-9-eoyl-[acyl-carrier protein] + H+ + NADPH -> (R)-3-hydroxy-cis-palm-9-eoyl-[acyl-carrier protein] + NADP+  (cytosol)
   Genes: fabG
   MetaNetX MNXR94947

38. 3-hydroxyacyl-[acyl-carrier-protein] dehydratase (n-C16:1), EC 4.2.1.61
   (R)-3-hydroxy-cis-palm-9-eoyl-[acyl-carrier protein] -> H2O + Trans-3-cis-9-palmitoleoyl-[acyl-carrier protein]  (cytosol)
   Genes: fabZ or fabA
   MetaNetX MNXR94882

39. Enoyl-[acyl-carrier-protein] reductase (NADH) (n-C16:1), EC 1.3.1.9
   H+ + NADH + Trans-3-cis-9-palmitoleoyl-[acyl-carrier protein] -> Cis-hexadec-9-enoyl-[acyl-carrier protein] (n-C16:1) + NAD+  (cytosol)
   Genes: fabI
   MetaNetX MNXR97857

40. 3-oxoacyl-[acyl-carrier-protein] synthase (n-C18:1), EC 2.3.1.179
   H+ + Cis-hexadec-9-enoyl-[acyl-carrier protein] (n-C16:1) + Malonyl-[acyl-carrier protein] -> 3-oxo-cis-vacc-11-enoyl-[acyl-carrier protein] + Acyl carrier protein + CO2  (cytosol)
   Genes: fabF
   MetaNetX MNXR94962

41. 3-oxoacyl-[acyl-carrier-protein] reductase (n-C18:1), EC 1.1.1.100
   3-oxo-cis-vacc-11-enoyl-[acyl-carrier protein] + H+ + NADPH -> (R)-3-hydroxy-cis-vacc-11-enoyl-[acyl-carrier protein] + NADP+  (cytosol)
   Genes: fabG
   MetaNetX MNXR94949

42. 3-hydroxyacyl-[acyl-carrier-protein] dehydratase (n-C18:1), EC 4.2.1.61
   (R)-3-hydroxy-cis-vacc-11-enoyl-[acyl-carrier protein] -> H2O + Trans-3-cis-11-vacceoyl-[acyl-carrier protein]  (cytosol)
   Genes: fabA or fabZ
   MetaNetX MNXR94884

43. Enoyl-[acyl-carrier-protein] reductase (NADH) (n-C18:1), EC 1.3.1.9
   H+ + NADH + Trans-3-cis-11-vacceoyl-[acyl-carrier protein] -> NAD+ + Cis-octadec-11-enoyl-[acyl-carrier protein] (n-C18:1)  (cytosol)
   Genes: fabI
   MetaNetX MNXR97861

44. Enoyl-[acyl-carrier-protein] reductase (NADPH) (n-C18:1), EC 1.3.1.10
   H+ + NADPH + Trans-3-cis-11-vacceoyl-[acyl-carrier protein] -> NADP+ + Cis-octadec-11-enoyl-[acyl-carrier protein] (n-C18:1)  (cytosol)
   Genes: fabI
   MetaNetX MNXR97862

45. Acyl-[acyl-carrier-protein] synthetase  (n-C16:0), EC 6.2.1.20
   Acyl carrier protein + ATP + Hexadecanoate (n-C16:0) -> AMP + Palmitoyl-ACP (n-C16:0ACP) + Diphosphate  (cytosol)
   Genes: aas and acpP
   MetaNetX MNXR95142

46. Fatty-acyl-ACP hydrolase, EC 3.1.2.14
   H2O + Palmitoyl-ACP (n-C16:0ACP) -> Acyl carrier protein + H+ + Hexadecanoate (n-C16:0)  (cytosol)
   Genes: yajB
   MetaNetX MNXR99097

47. Acyl-[acyl-carrier-protein] synthetase  (n-C16:1)
   Acyl carrier protein + ATP + Hexadecenoate (n-C16:1) -> AMP + Cis-hexadec-9-enoyl-[acyl-carrier protein] (n-C16:1) + Diphosphate  (cytosol)
   Genes: aas and acpP
   MetaNetX MNXR95143

48. Fatty-acyl-ACP hydrolase, EC 3.1.2.14
   H2O + Cis-hexadec-9-enoyl-[acyl-carrier protein] (n-C16:1) -> Acyl carrier protein + H+ + Hexadecenoate (n-C16:1)  (cytosol)
   Genes: yajB
   MetaNetX MNXR99103

49. Acyl-[acyl-carrier-protein] synthetase  (n-C18:1)
   Acyl carrier protein + ATP + Octadecenoate (n-C18:1) -> AMP + Cis-octadec-11-enoyl-[acyl-carrier protein] (n-C18:1) + Diphosphate  (cytosol)
   Genes: aas and acpP
   MetaNetX MNXR95144

50. Acyl-[acyl-carrier-protein] synthetase  (n-C18:0), EC 6.2.1.20
   Acyl carrier protein + ATP + Octadecanoate (n-C18:0) -> AMP + Octadecanoyl-ACP (n-C18:0ACP) + Diphosphate  (cytosol)
   Genes: aas and acpP
   MetaNetX MNXR95145

51. Acyl-[acyl-carrier-protein] synthetase  (n-C12:0), EC 6.2.1.
   Acyl carrier protein + ATP + Dodecanoate (n-C12:0) -> AMP + Dodecanoyl-ACP (n-C12:0ACP) + Diphosphate  (cytosol)
   Genes: aas and acpP
   MetaNetX MNXR95146

52. Fatty-acyl-ACP hydrolase, EC 3.1.2.21
   Dodecanoyl-ACP (n-C12:0ACP) + H2O -> Acyl carrier protein + Dodecanoate (n-C12:0) + H+  (cytosol)
   Genes: yajB
   MetaNetX MNXR99087

53. Acyl-[acyl-carrier-protein] synthetase  (n-C10:0), EC 6.2.1.20
   Acyl carrier protein + ATP + Decanoate (n-C10:0) -> AMP + Decanoyl-ACP (n-C10:0ACP) + Diphosphate  (cytosol)
   Genes: aas and acpP
   MetaNetX MNXR95147

54. Fatty-acyl-ACP hydrolase, EC 3.1.2.21
   Decanoyl-ACP (n-C10:0ACP) + H2O -> Acyl carrier protein + Decanoate (n-C10:0) + H+  (cytosol)
   Genes: yajB
   MetaNetX MNXR99086

55. Acyl-[acyl-carrier-protein] synthetase  (n-C8:0), EC 6.2.1.
   Acyl carrier protein + ATP + Octanoate (n-C8:0) -> AMP + Octanoyl-ACP (n-C8:0ACP) + Diphosphate  (cytosol)
   Genes: aas and acpP
   MetaNetX MNXR95148

56. Fatty-acyl-ACP hydrolase, EC 3.1.2.21
   H2O + Octanoyl-ACP (n-C8:0ACP) -> Acyl carrier protein + H+ + Octanoate (n-C8:0)  (cytosol)
   Genes: yajB
   MetaNetX MNXR99125

57. Enoyl-[acyl-carrier-protein] reductase (NADPH) (n-C16:1), EC 1.3.1.10
   H+ + NADPH + Trans-3-cis-9-palmitoleoyl-[acyl-carrier protein] -> Cis-hexadec-9-enoyl-[acyl-carrier protein] (n-C16:1) + NADP+  (cytosol)
   Genes: fabI
   MetaNetX MNXR97858

58. Fatty-acyl-ACP hydrolase, EC 3.1.2.14
   H2O + Cis-tetradec-7-enoyl-[acyl-carrier protein] (n-C14:1) -> Acyl carrier protein + H+ + Tetradecenoate (n-C14:1)  (cytosol)
   Genes: yajB
   MetaNetX MNXR99093

59. Enoyl-[acyl-carrier-protein] reductase (NADPH) (n-C16:0), EC 1.3.1.10
   H+ + NADPH + Trans-Hexadec-2-enoyl-[acyl-carrier protein] -> NADP+ + Palmitoyl-ACP (n-C16:0ACP)  (cytosol)
   Genes: fabI
   MetaNetX MNXR97856

60. Enoyl-[acyl-carrier-protein] reductase (NADPH) (n-C14:0), EC 2.3.1.86
   H+ + NADPH + Trans-Tetradec-2-enoyl-[acyl-carrier protein] -> Myristoyl-ACP (n-C14:0ACP) + NADP+  (cytosol)
   Genes: fabI
   MetaNetX MNXR97852

61. Enoyl-[acyl-carrier-protein] reductase (NADPH) (n-C12:0), EC 2.3.1.86
   H+ + NADPH + Trans-Dodec-2-enoyl-[acyl-carrier protein] -> Dodecanoyl-ACP (n-C12:0ACP) + NADP+  (cytosol)
   Genes: fabI
   MetaNetX MNXR97848

62. Enoyl-[acyl-carrier-protein] reductase (NADPH) (n-C10:0), EC 2.3.1.86
   H+ + NADPH + Trans-Dec-2-enoyl-[acyl-carrier protein] -> Decanoyl-ACP (n-C10:0ACP) + NADP+  (cytosol)
   Genes: fabI
   MetaNetX MNXR97846

63. Trans-2-decenoyl-ACP isomerase
   Trans-Dec-2-enoyl-[acyl-carrier protein] <-> Cis-dec-3-enoyl-[acyl-carrier protein] (n-C10:1)  (cytosol)
   Genes: fabA
   MetaNetX MNXR104659

64. 3-oxoacyl-[acyl-carrier-protein] synthase (n-C12:1), EC 2.3.1.41
   Cis-dec-3-enoyl-[acyl-carrier protein] (n-C10:1) + H+ + Malonyl-[acyl-carrier protein] -> 3-oxo-cis-dodec-5-enoyl-[acyl-carrier protein] + Acyl carrier protein + CO2  (cytosol)
   Genes: fabB
   MetaNetX MNXR94956

65. 3-oxoacyl-[acyl-carrier-protein] reductase (n-C12:1), EC 1.1.1.100
   3-oxo-cis-dodec-5-enoyl-[acyl-carrier protein] + H+ + NADPH -> (R)-3-hydroxy-cis-dodec-5-enoyl-[acyl-carrier protein] + NADP+  (cytosol)
   Genes: fabG
   MetaNetX MNXR94943

66. 3-hydroxyacyl-[acyl-carrier-protein] dehydratase (n-C12:1), EC 4.2.1.61
   (R)-3-hydroxy-cis-dodec-5-enoyl-[acyl-carrier protein] -> H2O + Trans-3-cis-5-dodecenoyl-[acyl-carrier protein]  (cytosol)
   Genes: fabZ or fabA
   MetaNetX MNXR94878

67. Enoyl-[acyl-carrier-protein] reductase (NADH) (n-C12:1), EC 1.3.1.9
   H+ + NADH + Trans-3-cis-5-dodecenoyl-[acyl-carrier protein] -> Cis-dodec-5-enoyl-[acyl-carrier protein] (n-C12:1) + NAD+  (cytosol)
   Genes: fabI
   MetaNetX MNXR97849

68. 3-oxoacyl-[acyl-carrier-protein] synthase (n-C14:1), EC 2.3.1.41
   Cis-dodec-5-enoyl-[acyl-carrier protein] (n-C12:1) + H+ + Malonyl-[acyl-carrier protein] -> 3-oxo-cis-myristol-7-eoyl-[acyl-carrier protein] + Acyl carrier protein + CO2  (cytosol)
   Genes: fabB
   MetaNetX MNXR94958

69. 3-oxoacyl-[acyl-carrier-protein] reductase (n-C14:1), EC 1.1.1.100
   3-oxo-cis-myristol-7-eoyl-[acyl-carrier protein] + H+ + NADPH -> (R)-3-hydroxy-cis-myristol-7-eoyl-[acyl-carrier protein] + NADP+  (cytosol)
   Genes: fabG
   MetaNetX MNXR94945

70. 3-hydroxyacyl-[acyl-carrier-protein] dehydratase (n-C14:1), EC 4.2.1.61
   (R)-3-hydroxy-cis-myristol-7-eoyl-[acyl-carrier protein] -> H2O + Trans-3-cis-7-myristoleoyl-[acyl-carrier protein]  (cytosol)
   Genes: fabA or fabZ
   MetaNetX MNXR94880

71. Enoyl-[acyl-carrier-protein] reductase (NADH) (n-C14:1), EC 1.3.1.9
   H+ + NADH + Trans-3-cis-7-myristoleoyl-[acyl-carrier protein] -> NAD+ + Cis-tetradec-7-enoyl-[acyl-carrier protein] (n-C14:1)  (cytosol)
   Genes: fabI
   MetaNetX MNXR97853

72. Enoyl-[acyl-carrier-protein] reductase (NADPH) (n-C14:1), EC 1.3.1.10
   H+ + NADPH + Trans-3-cis-7-myristoleoyl-[acyl-carrier protein] -> NADP+ + Cis-tetradec-7-enoyl-[acyl-carrier protein] (n-C14:1)  (cytosol)
   Genes: fabI
   MetaNetX MNXR97854

73. Enoyl-[acyl-carrier-protein] reductase (NADPH) (n-C12:1), EC 1.3.1.10
   H+ + NADPH + Trans-3-cis-5-dodecenoyl-[acyl-carrier protein] -> Cis-dodec-5-enoyl-[acyl-carrier protein] (n-C12:1) + NADP+  (cytosol)
   Genes: fabI
   MetaNetX MNXR97850

74. Enoyl-[acyl-carrier-protein] reductase (NADPH) (n-C8:0), EC 2.3.1.86
   H+ + NADPH + Trans-Oct-2-enoyl-[acyl-carrier protein] -> NADP+ + Octanoyl-ACP (n-C8:0ACP)  (cytosol)
   Genes: fabI
   MetaNetX MNXR97868

75. Enoyl-[acyl-carrier-protein] reductase (NADPH) (n-C6:0), EC 2.3.1.86
   H+ + NADPH + Trans-Hex-2-enoyl-[acyl-carrier protein] -> Hexanoyl-ACP (n-C6:0ACP) + NADP+  (cytosol)
   Genes: fabI
   MetaNetX MNXR97866

76. Enoyl-[acyl-carrier-protein] reductase (NADPH) (n-C4:0), EC 2.3.1.86
   But-2-enoyl-[acyl-carrier protein] + H+ + NADPH -> Butyryl-ACP (n-C4:0ACP) + NADP+  (cytosol)
   Genes: fabI
   MetaNetX MNXR97864

77. D-alanine-D-alanine ligase (reversible), EC 6.3.2.4
   2 D-Alanine + ATP <-> ADP + D-Alanyl-D-alanine + H+ + Phosphate  (cytosol)
   Genes: ddlA or ddlB
   Rhea 11226, 11224; KEGG R01150; MetaNetX MNXR95678

78. UDP-N-acetylmuramoyl-L-alanyl-D-glutamyl-meso-2,6-diaminopimeloyl-D-alanyl-D-alanine synthetase, EC 6.3.2.10
   D-Alanyl-D-alanine + ATP + UDP-N-acetylmuramoyl-L-alanyl-D-gamma-glutamyl-meso-2,6-diaminopimelate -> ADP + H+ + Phosphate + UDP-N-acetylmuramoyl-L-alanyl-D-glutamyl-meso-2,6-diaminopimeloyl-D-alanyl-D-alanine  (cytosol)
   Genes: murF
   MetaNetX MNXR105094

79. Phospho-N-acetylmuramoyl-pentapeptide-transferase (meso-2,6-diaminopimelate), EC 2.7.8.13
   Undecaprenyl phosphate + UDP-N-acetylmuramoyl-L-alanyl-D-glutamyl-meso-2,6-diaminopimeloyl-D-alanyl-D-alanine -> Undecaprenyl-diphospho-N-acetylmuramoyl-L-alanyl-D-glutamyl-meso-2,6-diaminopimeloyl-D-alanyl-D-alanine + UMP  (cytosol)
   Genes: mraY
   MetaNetX MNXR102373

80. UDP-N-acetylglucosamine-N-acetylmuramyl-(pentapeptide)pyrophosphoryl-undecaprenol N-acetylglucosamine transferase, EC 2.4.1.227
   UDP-N-acetyl-D-glucosamine + Undecaprenyl-diphospho-N-acetylmuramoyl-L-alanyl-D-glutamyl-meso-2,6-diaminopimeloyl-D-alanyl-D-alanine -> H+ + Undecaprenyl-diphospho-N-acetylmuramoyl-(N-acetylglucosamine)-L-ala-D-glu-meso-2,6-diaminopimeloyl-D-ala-D-ala + UDP  (cytosol)
   Genes: murG
   Rhea 31228, 31227; KEGG R05032, R06174; MetaNetX MNXR139325

81. Ethanolamine ammonia-lyase, EC 4.3.1.7
   Ethanolamine -> Acetaldehyde + Ammonium  (cytosol)
   Genes: eutC and eutB
   Rhea 15313, 15314; KEGG R00749; MetaNetX MNXR97968

82. Fatty-acid-CoA ligase (decanoate transport via vectoral Co-A coupling)
   ATP [cytosol] + CoA [cytosol] + Decanoate (n-C10:0) [periplasm] + H+ [periplasm] -> AMP [cytosol] + Decanoyl-CoA (n-C10:0CoA) [cytosol] + H+ [cytosol] + Diphosphate [cytosol]
   Genes: fadD or ydiD
   MetaNetX MNXR99142

83. Fatty-acid-CoA thioesterase (decanoate), EC 3.1.2.2
   Decanoyl-CoA (n-C10:0CoA) + H2O -> CoA + Decanoate (n-C10:0) + H+  (cytosol)
   Genes: tesB
   MetaNetX MNXR99127

84. Fatty-acid-CoA ligase (dodecanoate transport via vectoral Co-A coupling)
   ATP [cytosol] + CoA [cytosol] + Dodecanoate (n-C12:0) [periplasm] + H+ [periplasm] -> AMP [cytosol] + Dodecanoyl-CoA (n-C12:0CoA) [cytosol] + H+ [cytosol] + Diphosphate [cytosol]
   Genes: ydiD or fadD
   MetaNetX MNXR99144

85. Fatty-acid-CoA thioesterase (dodecanoate), EC 3.1.2.2
   Dodecanoyl-CoA (n-C12:0CoA) + H2O -> CoA + Dodecanoate (n-C12:0) + H+  (cytosol)
   Genes: tesB
   MetaNetX MNXR99128

86. Fatty-acid-CoA ligase (tetradecanoate transport via vectoral Co-A coupling)
   ATP [cytosol] + CoA [cytosol] + H+ [periplasm] + Tetradecanoate (n-C14:0) [periplasm] -> AMP [cytosol] + H+ [cytosol] + Diphosphate [cytosol] + Tetradecanoyl-CoA (n-C14:0CoA) [cytosol]
   Genes: ydiD or fadD
   MetaNetX MNXR99147

87. Fatty-acid-CoA thioesterase (tetradecanoate), EC 3.1.2.2
   H2O + Tetradecanoyl-CoA (n-C14:0CoA) -> CoA + H+ + Tetradecanoate (n-C14:0)  (cytosol)
   Genes: tesB
   MetaNetX MNXR99129

88. Fatty-acid-CoA ligase (tetradecenoate transport via vectoral Co-A coupling)
   ATP [cytosol] + CoA [cytosol] + H+ [periplasm] + Tetradecenoate (n-C14:1) [periplasm] -> AMP [cytosol] + H+ [cytosol] + Diphosphate [cytosol] + Tetradecenoyl-CoA (n-C14:1CoA) [cytosol]
   Genes: ydiD or fadD
   MetaNetX MNXR99149

89. Fatty-acid-CoA thioesterase (tetradecenoate)
   H2O + Tetradecenoyl-CoA (n-C14:1CoA) -> CoA + H+ + Tetradecenoate (n-C14:1)  (cytosol)
   Genes: tesB
   MetaNetX MNXR99130

90. Fatty-acid-CoA ligase (hexadecanoate transport via vectoral Co-A coupling)
   ATP [cytosol] + CoA [cytosol] + H+ [periplasm] + Hexadecanoate (n-C16:0) [periplasm] -> AMP [cytosol] + H+ [cytosol] + Palmitoyl-CoA (n-C16:0CoA) [cytosol] + Diphosphate [cytosol]
   Genes: ydiD or fadD
   Rhea 51716, 51719; MetaNetX MNXR99155

91. Fatty-acid-CoA thioesterase (hexadecanoate), EC 3.1.2.22, 3.1.2.2
   H2O + Palmitoyl-CoA (n-C16:0CoA) -> CoA + H+ + Hexadecanoate (n-C16:0)  (cytosol)
   Genes: tesB
   Rhea 16648, 16645; KEGG R01274; MetaNetX MNXR99131

92. Fatty-acid-CoA ligase (hexadecenoate transport via vectoral Co-A coupling)
   ATP [cytosol] + CoA [cytosol] + H+ [periplasm] + Hexadecenoate (n-C16:1) [periplasm] -> AMP [cytosol] + H+ [cytosol] + Hexadecenoyl-CoA (n-C16:1CoA) [cytosol] + Diphosphate [cytosol]
   Genes: fadD or ydiD
   MetaNetX MNXR99158

93. Fatty-acid-CoA thioesterase (hexadecenoate)
   H2O + Hexadecenoyl-CoA (n-C16:1CoA) -> CoA + H+ + Hexadecenoate (n-C16:1)  (cytosol)
   Genes: tesB
   MetaNetX MNXR99132

94. Fatty-acid-CoA ligase (octadecanoate transport via vectoral Co-A coupling)
   ATP [cytosol] + CoA [cytosol] + H+ [periplasm] + Octadecanoate (n-C18:0) [periplasm] -> AMP [cytosol] + H+ [cytosol] + Diphosphate [cytosol] + Stearoyl-CoA (n-C18:0CoA) [cytosol]
   Genes: ydiD or fadD
   Rhea 51723, 51720; MetaNetX MNXR99167

95. Fatty-acid-CoA thioesterase (octadecanoate), EC 3.1.2.2
   H2O + Stearoyl-CoA (n-C18:0CoA) -> CoA + H+ + Octadecanoate (n-C18:0)  (cytosol)
   Genes: tesB
   Rhea 30142, 30140; KEGG R08174; MetaNetX MNXR99133

96. Fatty-acid-CoA ligase (octadecenoate transport via vectoral Co-A coupling)
   ATP [cytosol] + CoA [cytosol] + H+ [periplasm] + Octadecenoate (n-C18:1) [periplasm] -> AMP [cytosol] + H+ [cytosol] + Octadecenoyl-CoA (n-C18:1CoA) [cytosol] + Diphosphate [cytosol]
   Genes: fadD or ydiD
   MetaNetX MNXR99173

97. Fatty-acid-CoA thioesterase (octadecenoate)
   H2O + Octadecenoyl-CoA (n-C18:1CoA) -> CoA + H+ + Octadecenoate (n-C18:1)  (cytosol)
   Genes: tesB
   MetaNetX MNXR99134

98. Fatty-acid-CoA ligase (hexanoate transport via vectoral Co-A coupling)
   ATP [cytosol] + CoA [cytosol] + H+ [periplasm] + Hexanoate (n-C6:0) [periplasm] -> AMP [cytosol] + H+ [cytosol] + Hexanoyl-CoA (n-C6:0CoA) [cytosol] + Diphosphate [cytosol]
   Genes: fadD or ydiD
   MetaNetX MNXR99204

99. Fatty-acid-CoA thioesterase (hexanoate)
   H2O + Hexanoyl-CoA (n-C6:0CoA) -> CoA + H+ + Hexanoate (n-C6:0)  (cytosol)
   Genes: tesB
   MetaNetX MNXR99139

100. Fatty-acid-CoA ligase (octanoate transport via vectoral Co-A coupling)
   ATP [cytosol] + CoA [cytosol] + H+ [periplasm] + Octanoate (n-C8:0) [periplasm] -> AMP [cytosol] + H+ [cytosol] + Octanoyl-CoA (n-C8:0CoA) [cytosol] + Diphosphate [cytosol]
   Genes: fadD or ydiD
   Rhea 51824, 51825; MetaNetX MNXR99206

101. Fatty-acid-CoA thioesterase (octanoate)
   H2O + Octanoyl-CoA (n-C8:0CoA) -> CoA + H+ + Octanoate (n-C8:0)  (cytosol)
   Genes: tesB
   Rhea 30143, 30144; MetaNetX MNXR99140

102. Glucosamine-1-phosphate N-acetyltransferase, EC 2.3.1.4, 2.3.1.157
   Acetyl-CoA + D-Glucosamine 1-phosphate -> N-Acetyl-D-glucosamine 1-phosphate + CoA + H+  (cytosol)
   Genes: glmU
   MetaNetX MNXR99841

103. UDP-N-acetylglucosamine diphosphorylase, EC 2.7.7.23
   N-Acetyl-D-glucosamine 1-phosphate + H+ + UTP -> Diphosphate + UDP-N-acetyl-D-glucosamine  (cytosol)
   Genes: glmU
   MetaNetX MNXR105033

104. UDP-N-acetylglucosamine:undecaprenylphosphate N-acetylglucosamine -1-phosphate transferase
   UDP-N-acetyl-D-glucosamine + Undecaprenyl phosphate -> UMP + Undecaprenyl diphospho N-acetyl-glucosamine  (cytosol)
   Genes: rfe
   MetaNetX MNXR95251

105. UDP-N-acetyl-D-mannosaminuronic acid transferase, EC 2.4.1.180
   UDP-N-acetyl-D-mannosaminouronate + Undecaprenyl diphospho N-acetyl-glucosamine -> H+ + UDP + Undecaprenyl-diphospho-N-acetylglucosamine-N-acetylmannosaminuronate  (cytosol)
   Genes: rffM
   Rhea 28367, 28369; KEGG R04477; MetaNetX MNXR95274

106. DTDP-N-4-acetamido-4,6-dideoxy-D-galactose transferase, EC 2.4.1.325
   DTDP-4-acetamido-4,6-dideoxy-D-galactose + Undecaprenyl-diphospho-N-acetylglucosamine-N-acetylmannosaminuronate -> DTDP + H+ + Undecaprenyl-diphospho N-acetylglucosamine-N-acetylmannosaminuronate-N-acetamido-4,6-dideoxy-D-galactose  (cytosol)
   Genes: UTI89_C4350
   MetaNetX MNXR95151

107. UDP-N-acetylglucosamine 2-epimerase, EC 5.1.3.14
   UDP-N-acetyl-D-glucosamine <-> UDP-N-acetyl-D-mannosamine  (cytosol)
   Genes: rffE
   Rhea 17214, 17215; KEGG R00420; MetaNetX MNXR141025

108. UDP-N-acetyl-D-mannosamine oxidoreductase, EC 1.1.1.336
   H2O + 2 NAD+ + UDP-N-acetyl-D-mannosamine -> 3 H+ + 2 NADH + UDP-N-acetyl-D-mannosaminouronate  (cytosol)
   Genes: rffD
   Rhea 25782, 25780; KEGG R03317; MetaNetX MNXR141283

109. UDP-N-acetylglucosamine 1-carboxyvinyltransferase, EC 2.5.1.7
   Phosphoenolpyruvate + UDP-N-acetyl-D-glucosamine -> Phosphate + UDP-N-acetyl-3-O-(1-carboxyvinyl)-D-glucosamine  (cytosol)
   Genes: murA
   Rhea 18681, 18682; KEGG R00660; MetaNetX MNXR105032

110. UDP-N-acetylenolpyruvoylglucosamine reductase, EC 1.3.1.98
   H+ + NADPH + UDP-N-acetyl-3-O-(1-carboxyvinyl)-D-glucosamine -> NADP+ + UDP-N-acetylmuramate  (cytosol)
   Genes: murB
   Rhea 12251, 12250; KEGG R03192; MetaNetX MNXR141027

111. UDP-N-acetylmuramoyl-L-alanine synthetase, EC 6.3.2.8
   L-Alanine + ATP + UDP-N-acetylmuramate -> ADP + H+ + Phosphate + UDP-N-acetylmuramoyl-L-alanine  (cytosol)
   Genes: murC
   Rhea 23372, 23374; KEGG R03193; MetaNetX MNXR141024

112. UDP-N-acetylmuramoyl-L-alanyl-D-glutamate synthetase, EC 6.3.2.9
   ATP + D-Glutamate + UDP-N-acetylmuramoyl-L-alanine -> ADP + H+ + Phosphate + UDP-N-acetylmuramoyl-L-alanyl-D-glutamate  (cytosol)
   Genes: murD
   Rhea 16430, 16429; KEGG R02783; MetaNetX MNXR105038

113. UDP-N-acetylmuramoyl-L-alanyl-D-glutamyl-meso-2,6-diaminopimelate synthetase, EC 6.3.2.13
   Meso-2,6-Diaminoheptanedioate + ATP + UDP-N-acetylmuramoyl-L-alanyl-D-glutamate -> ADP + H+ + Phosphate + UDP-N-acetylmuramoyl-L-alanyl-D-gamma-glutamyl-meso-2,6-diaminopimelate  (cytosol)
   Genes: murE
   MetaNetX MNXR105013

114. Glucose-1-phosphate thymidylyltransferase, EC 2.7.7.24
   DTTP + D-Glucose 1-phosphate + H+ -> DTDPglucose + Diphosphate  (cytosol)
   Genes: rfbA or rffH
   Rhea 15226, 15227; KEGG R02328; MetaNetX MNXR99846

115. DTDPglucose 4,6-dehydratase, EC 4.2.1.46
   DTDPglucose -> DTDP-4-dehydro-6-deoxy-D-glucose + H2O  (cytosol)
   Genes: rffG or rfbB
   Rhea 17221, 17222; KEGG R06513; MetaNetX MNXR104761

116. DTDP-4-amino-4,6-dideoxy-D-glucose transaminase, EC 2.6.1.59
   DTDP-4-dehydro-6-deoxy-D-glucose + L-Glutamate -> 2-Oxoglutarate + DTDP-4-amino-4,6-dideoxy-D-galactose  (cytosol)
   Genes: rffA
   Rhea 28633, 28632; KEGG R04438; MetaNetX MNXR104758

117. DTDP-4-amino-4,6-dideoxy-D-glucose acetyltransferase, EC 2.3.1.210
   Acetyl-CoA + DTDP-4-amino-4,6-dideoxy-D-galactose -> CoA + DTDP-4-acetamido-4,6-dideoxy-D-galactose + H+  (cytosol)
   Genes: rffC
   Rhea 34445, 34443; KEGG R10142; MetaNetX MNXR104757

118. DTDP-4-dehydrorhamnose 3,5-epimerase, EC 5.1.3.13
   DTDP-4-dehydro-6-deoxy-D-glucose -> DTDP-4-dehydro-6-deoxy-L-mannose  (cytosol)
   Genes: rfbC
   Rhea 16970, 16969; KEGG R06514; MetaNetX MNXR104759

119. DTDP-4-dehydrorhamnose reductase, EC 1.1.1.133
   DTDP-4-dehydro-6-deoxy-L-mannose + H+ + NADPH -> DTDP-L-rhamnose + NADP+  (cytosol)
   Genes: rfbD
   Rhea 21796, 21797; KEGG R02777; MetaNetX MNXR104760

120. UTP-glucose-1-phosphate uridylyltransferase (irreversible), EC 2.7.7.9, 2.7.7.64
   D-Glucose 1-phosphate + H+ + UTP -> Diphosphate + UDPglucose  (cytosol)
   Genes: galU
   Rhea 19889, 19892; KEGG R00289; MetaNetX MNXR143121

121. UDPglucose 6-dehydrogenase, EC 1.1.1.22
   H2O + 2 NAD+ + UDPglucose -> 3 H+ + 2 NADH + UDP-D-glucuronate  (cytosol)
   Genes: ugd
   Rhea 23598, 23599; KEGG R00286; MetaNetX MNXR141783

122. Glutamine-fructose-6-phosphate transaminase, EC 2.6.1.16
   D-Fructose 6-phosphate + L-Glutamine -> D-Glucosamine 6-phosphate + L-Glutamate  (cytosol)
   Genes: glmS
   MetaNetX MNXR100107

123. Phosphoglucosamine mutase, EC 5.4.2.10
   D-Glucosamine 1-phosphate <-> D-Glucosamine 6-phosphate  (cytosol)
   Genes: mrsA
   Rhea 23427, 23425; KEGG R02060; MetaNetX MNXR102526

124. Glutamate racemase, EC 5.1.1.3
   D-Glutamate <-> L-Glutamate  (cytosol)
   Genes: murI
   Rhea 12813, 12814; KEGG R00260; MetaNetX MNXR100288

125. Myo-inositol 1-phosphatase, EC 3.1.3.25
   H2O + 1D-myo-Inositol 1-phosphate -> Myo-Inositol + Phosphate  (cytosol)
   Genes: suhB
   Rhea 27670, 27671; KEGG R01185; MetaNetX MNXR101570

126. Undecaprenyl-diphosphatase (periplasm)
   H2O + Undecaprenyl diphosphate -> H+ + Phosphate + Undecaprenyl phosphate  (periplasm)
   Genes: pgpB or bacA or ybjG
   Rhea 17069, 17070; MetaNetX MNXR105042

127. Undecaprenyl-diphosphatase
   H2O + Undecaprenyl diphosphate -> H+ + Phosphate + Undecaprenyl phosphate  (cytosol)
   Genes: ybjG or pgpB or bacA
   Rhea 17069, 17070; MetaNetX MNXR105042

128. Undecaprenyl phosphate 4-amino-4-deoxy L-arabinose synthase
   Undecaprenyl phosphate + Uridine 5''-diphospho-{beta}-4-deoxy-4-amino-L-arabinose -> Undecaprenyl phosphate-4-amino-4-deoxy-L-arabinose + UDP  (cytosol)
   Genes: UTI89_C2536
   MetaNetX MNXR105134

129. GDP-4-dehydro-6-deoxy-D-mannose epimerase, EC 5
   GDP-4-dehydro-6-deoxy-D-mannose -> GDP-4-oxo-L-fucose  (cytosol)
   Genes: wcaG
   MetaNetX MNXR100087

130. GDP-4-oxo-L-fucose reductase, EC 1.1.1.271
   GDP-4-oxo-L-fucose + H+ + NADPH -> GDP-L-fucose + NADP+  (cytosol)
   Genes: wcaG
   MetaNetX MNXR100393

131. GDP-mannose mannosyl hydrolase
   GDP-D-mannose + H2O -> GDP + H+ + D-Mannose  (cytosol)
   Genes: wcaH
   Rhea 28102, 28104; MetaNetX MNXR100091

132. GDP-mannose phyrophosphatase, EC 3.6.1.-, 3.6.1.21
   GDP-D-mannose + H2O -> GMP + 2 H+ + D-Mannose 1-phosphate  (cytosol)
   Genes: yffH
   Rhea 27981, 27980; KEGG R00881; MetaNetX MNXR100092

133. Mannose-1-phosphate guanylyltransferase (GDP), EC 2.7.7.22
   GDP + H+ + D-Mannose 1-phosphate -> GDP-D-mannose + Phosphate  (cytosol)
   Genes: cpsB
   Rhea 12906, 12908; KEGG R00883; MetaNetX MNXR101376

134. GDP-D-mannose dehydratase, EC 4.2.1.47
   GDP-D-mannose -> GDP-4-dehydro-6-deoxy-D-mannose + H2O  (cytosol)
   Genes: gmd
   Rhea 23823, 23822; KEGG R00888; MetaNetX MNXR100377

Genes: fabA, fabZ, aas, acpP, fabG, UTI89_C4350, fabB, fabF, rfe, rffM, ddlA, ddlB, fabI, yajB, tesB, eutC, eutB, fadD, ydiD, glmU, rfbA, rffH, galU, wcaG, wcaH, yffH, glmS, gmd, murI, cpsB, suhB, mraY, mrsA, rffC, rffA, rfbD, rffG, rfbB, pgpB, bacA, ybjG, ugd, murF, murE, rffD, rffE, murA, murG, murD, murC, murB, UTI89_C2536, rfbC

Subsystem: Cell Envelope Biosynthesis